Organism: Citrobacter koseri (strain ATCC BAA-895 / CDC 4225-83 / SGSC4696)

Sub-pathway: XMP from xanthine
Step 1 of 1: Xanthine-guanine phosphoribosyltransferase, gene gpt (CKO_02958), UniProt A8AKQ0, EC 2.4.2.-, 2.4.2.22
  guanine + 5-phospho-alpha-D-ribose 1-diphosphate => GMP + diphosphate [RHEA:25424]
  xanthine + 5-phospho-alpha-D-ribose 1-diphosphate => XMP + diphosphate [RHEA:10800]
  hypoxanthine + 5-phospho-alpha-D-ribose 1-diphosphate => IMP + diphosphate [RHEA:17973]
  Cofactors: Mg(2+)
  Location: Cell inner membrane; Peripheral membrane protein
  Evidence for the pathway: by sequence model

Pathway: XMP biosynthesis via salvage pathway (purine metabolism) in Citrobacter koseri (strain ATCC BAA-895 / CDC 4225-83 / SGSC4696).
